ticrr (ZFIN:ZDB-GENE-040728-1)
Organism: Danio rerio
Type: Gene Ontology causal activity model

Annotated activities:
- ticrr acts causally upstream of or within G2/M transition of mitotic cell cycle [mutant phenotype: PMID 20080954]
- ticrr acts causally upstream of or within response to ionizing radiation [mutant phenotype: PMID 20080954]
- ticrr acts causally upstream of or within mitotic G2 DNA damage checkpoint signaling [mutant phenotype: PMID 20080954]